ArgR regulon
Thermoanaerobacter italicus Ab9, RegPrecise 3

Biological process: Arginine biosynthesis
Effector: Arginine
Regulator family: ArgR
Regulator locus tag: Thit_1095
Regulog: ArgR - Thermoanaerobacterales
Regulator type: Transcription factor
Regulation mode: repressor (activator)
Size: 8 genes in 1 operons
Method: comparative genomics reconstruction; positions are relative to the first gene's start codon

Regulated operons:
- argC-argJ-argB-argD-carA-carB-argG-argH. Sites: TTGTATAATTATAAAT at -130 (score 5.6); TTGCATAAATATAAAT at -72 (score 5.2). Genes: argC (Thit_2172): N-acetyl-gamma-glutamyl-phosphate reductase (EC 1.2.1.38); argJ (Thit_2171): Glutamate N-acetyltransferase (EC 2.3.1.35) / N-acetylglutamate synthase (EC 2.3.1.1); argB (Thit_2170): Acetylglutamate kinase (EC 2.7.2.8); argD (Thit_2169): Acetylornithine aminotransferase (EC 2.6.1.11); carA (Thit_2168): Carbamoyl-phosphate synthase small chain (EC 6.3.5.5); carB (Thit_2167): Carbamoyl-phosphate synthase large chain (EC 6.3.5.5); argG (Thit_2166): Argininosuccinate synthase (EC 6.3.4.5); argH (Thit_2165): Argininosuccinate lyase (EC 4.3.2.1).
